Organism: Homo sapiens
Source: Vesiclepedia, tissue

Members (2078):
2, A2M, AAK1, AARS1, ABCC1, ABCC4, ABCC5, ABCE1, ABHD10, ABHD12, ABHD16A, ACAA2, ACACA, ACAD9, ACADS, ACADVL, ACAT1, ACAT2, ACBD3, ACE, ACLY, ACO1, ACO2, ACOT7, ACOT9, ACOX1, ACOX2, ACP1, ACP2, ACP5, ACSL1, ACSL4, ACTA2, ACTB, ACTC1, ACTN1, ACTN4, ACTR1A, ACTR2, ACTR3, ACTR3B, ADA2, ADAM10, ADAM17, ADAM9, ADCY10, ADD1, ADGRE5, ADH5, ADK
ADPGK, ADPRS, ADSL, ADSS2, AFG3L2, AFP, AGPAT5, AGPS, AGRN, AHCY, AHNAK, AHSA1, AHSG, AIDA, AIFM1, AIMP1, AIMP2, AIP, AK1, AK2, AK3, AK4, AKAP11, AKAP12, AKAP17A, AKR1B10, AKR7A2, ALAD, ALB, ALCAM, ALDH16A1, ALDH18A1, ALDH1B1, ALDH2, ALDH4A1, ALDH7A1, ALDH8A1, ALDH9A1, ALDOA, ALDOC, ALOX12, ALPK2, AMH, AMPD2, AMY1A, AMY1B, AMY1C, ANGPTL2, ANK1, ANKFY1
ANLN, ANO6, ANP32A, ANP32B, ANP32E, ANPEP, ANXA1, ANXA10, ANXA11, ANXA2, ANXA3, ANXA4, ANXA5, ANXA6, ANXA7, AP1B1, AP1G1, AP1M1, AP1S1, AP2A1, AP2A2, AP2B1, AP2M1, AP2S1, AP3B1, AP3D1, AP3M1, APC, APEH, APEX1, API5, APMAP, APOA1, APOB, APOE, APOH, APOM, APP, APPL2, APRT, ARCN1, ARF1, ARF4, ARF5, ARF6, ARHGAP1, ARHGAP17, ARHGAP18, ARHGAP5, ARHGDIA
ARHGDIB, ARHGEF10L, ARIH1, ARL3, ARL6IP5, ARL8B, ARPC1B, ARPC2, ARPC3, ARPC4, ARPC5, ARRB1, ARSI, ARVCF, ASAH1, ASL, ASNS, ASPSCR1, ASS1, ASXL1, ATAD3A, ATAD3B, ATG3, ATG7, ATIC, ATL3, ATP1A1, ATP1B1, ATP1B3, ATP2A1, ATP2A2, ATP2A3, ATP2B1, ATP2B3, ATP2B4, ATP5F1A, ATP5F1B, ATP5F1C, ATP5MC1, ATP5MF, ATP5MG, ATP5PB, ATP5PD, ATP5PF, ATP5PO, ATP6AP2, ATP6V0A1, ATP6V0C, ATP6V0D1, ATP6V1A
ATP6V1B1, ATP6V1B2, ATP6V1C1, ATP6V1D, ATP6V1E1, ATXN10, ATXN2L, AURKAIP1, AVEN, AXL, AZGP1, B2M, BAG2, BAG6, BANF1, BASP1, BAX, BCAP31, BCAT2, BCCIP, BCL9, BGN, BID, BIN2, BLM, BLVRA, BLVRB, BPGM, BPIFA1, BPNT1, BPTF, BRK1, BRME1, BROX, BRSK1, BSG, BST1, BTBD17, BTF3, BTK, BZW1, C1QBP, C1QC, C3, C4A, C4B, C5, C6, C7, C9
CA12, CA2, CAB39, CACYBP, CADPS, CALD1, CALM1, CALM2, CALM3, CALR, CALR3, CALU, CAND1, CANX, CAP1, CAPG, CAPN1, CAPN2, CAPN5, CAPNS1, CAPRIN1, CAPZA1, CAPZA2, CAPZB, CARD14, CARD16, CARD19, CARHSP1, CARS1, CASK, CASP6, CAST, CAT, CAV1, CAV2, CAVIN1, CAVIN2, CBR1, CBX1, CBX3, CCDC50, CCN1, CCN2, CCNY, CCT2, CCT3, CCT4, CCT5, CCT6A, CCT6B
CCT7, CCT8, CD109, CD151, CD1A, CD276, CD44, CD47, CD55, CD59, CD5L, CD63, CD81, CD82, CD9, CD99, CDC37, CDC37L1, CDC42, CDC42BPA, CDC42BPB, CDCP1, CDH13, CDH2, CDH5, CDIPT, CDK1, CDK4, CDKN2A, CDS2, CEACAM1, CEMIP2, CENPE, CENPI, CEP135, CEP55, CES1, CFL1, CFL2, CHCHD3, CHD2, CHMP1A, CHMP1B, CHMP2A, CHMP3, CHMP4A, CHMP4B, CHMP5, CHMP6, CHP1
CIAPIN1, CILP2, CISD1, CKAP4, CKAP5, CKB, CLIC1, CLIC4, CLPTM1, CLPX, CLTA, CLTB, CLTC, CLU, CMAS, CMPK1, CMTM6, CNDP2, CNN2, CNN3, CNNM3, CNP, CNPY2, CNTN5, COL12A1, COL18A1, COL1A1, COL1A2, COL4A2, COL4A5, COL5A1, COL5A2, COL6A1, COMT, COPA, COPB1, COPB2, COPE, COPG1, COPG2, COPS4, COPS5, COPS6, COPS8, COPZ1, CORO1A, CORO1B, CORO1C, CORO7, COTL1
COX18, COX4I1, COX5A, COX5B, COX6C, COX7A2, CPM, CPNE1, CPNE2, CPNE3, CPT1A, CPT2, CRIP2, CRK, CRKL, CRTAP, CRYZ, CS, CSE1L, CSK, CSN1S1, CSN2, CSNK1G3, CSNK2A1, CSNK2A2, CSNK2B, CSPG4, CSRP1, CTNNA1, CTNNAL1, CTNNB1, CTNND1, CTPS1, CTSB, CTSC, CTSD, CTSG, CTSL, CTSS, CUL1, CUL2, CUL3, CUL4A, CUL4B, CXADR, CXXC1, CYB5B, CYB5R3, CYBB, CYBRD1
CYC1, CYCS, CYFIP1, CYP27A1, CYRIB, CYTIP, CZIB, DAAM1, DAB2, DACT1, DAD1, DAG1, DAGLB, DAP3, DARS1, DBI, DBN1, DBNL, DCBLD2, DCD, DCHS1, DCPS, DCTN1, DCTN2, DCTPP1, DCXR, DDAH1, DDAH2, DDB1, DDOST, DDR1, DDR2, DDT, DDX1, DDX17, DDX19A, DDX39A, DDX39B, DDX3X, DDX5, DECR1, DEF6, DEFA1B, DERA, DES, DGKA, DHX15, DHX9, DIAPH1, DIP2B
DKK3, DLAT, DLD, DLG1, DLST, DMBT1, DNAJA1, DNAJA2, DNAJB11, DNAJB4, DNAJC13, DNAJC3, DNAJC30, DNAJC7, DNAJC9, DNASE1L1, DNM1L, DNM2, DNPEP, DOCK9, DOK6, DPM1, DPP3, DPP4, DPP7, DPP9, DPYSL2, DPYSL3, DSP, DSTN, DTYMK, DUSP3, DUT, DYNC1H1, DYNC1I2, DYNC1LI1, DYNC1LI2, DYNLL1, DYNLT1, DYSF, ECE1, ECH1, ECHS1, ECI1, ECI2, ECPAS, EDIL3, EEF1A1, EEF1B2, EEF1D
EEF1E1, EEF1G, EEF2, EFEMP1, EFHD1, EFHD2, EFR3A, EFTUD2, EGFR, EHD1, EHD2, EHD3, EHD4, EHHADH, EIF1, EIF1AX, EIF2A, EIF2B1, EIF2S1, EIF2S2, EIF2S3, EIF3A, EIF3B, EIF3C, EIF3D, EIF3E, EIF3F, EIF3H, EIF3I, EIF3K, EIF3L, EIF3M, EIF4A1, EIF4A2, EIF4A3, EIF4B, EIF4E, EIF4G1, EIF4G2, EIF5, EIF5A, EIF5A2, EIF5B, EIF6, ELAVL1, ELOC, EMC8, EML4, ENAH, ENDOD1
ENG, ENO1, ENO2, ENO3, EPB41, EPB41L2, EPB41L3, EPHA2, EPHB2, EPHB4, EPHX1, EPN1, EPRS1, EPS8, ERAP1, ERGIC1, ERLIN1, ERLIN2, ERO1A, ERP29, ERP44, ESAM, ESD, ESYT1, ESYT2, ETF1, ETFA, ETFB, EVI2B, EWSR1, EXOC3, EXOC3L1, EXOC5, EXOC7, EZR, F11R, F13A1, F3, F5, FABP5, FAH, FAM171A2, FAM184B, FAM234A, FAM3C, FARP1, FARSA, FARSB, FAS, FASN
FBL, FBXW11, FDPS, FERMT2, FERMT3, FGA, FGB, FGFR2, FGG, FH, FHL1, FIBP, FILIP1, FKBP10, FKBP11, FKBP1A, FKBP2, FKBP3, FKBP4, FKBP7, FLII, FLNA, FLNB, FLNC, FLOT1, FLOT2, FMNL2, FN1, FOXE1, FRYL, FSCN1, FSTL1, FTL, FUBP1, FUCA1, G3BP1, G6PD, GAA, GALK1, GALNT1, GALNT2, GAN, GANAB, GAPDH, GAPDHS, GAPT, GAPVD1, GARS1, GART, GBE1
GBF1, GBP1, GBP2, GC, GCA, GCN1, GDI1, GDI2, GET3, GFAP, GFPT1, GGCX, GGT5, GIMAP1, GIMAP4, GIPC1, GIT1, GJA1, GLB1, GLG1, GLIPR2, GLO1, GLOD4, GLRX3, GLS, GLTP, GLUD1, GMFB, GMPPA, GMPS, GNA11, GNA13, GNAI1, GNAI2, GNAI3, GNAQ, GNAS, GNAZ, GNB1, GNB2, GNB4, GNE, GNG12, GNPAT, GNPDA1, GNPNAT1, GNS, GOLGA7, GOLT1A, GOLT1B
GORASP2, GOT1, GOT2, GP1BA, GP1BB, GP9, GPC1, GPD2, GPHN, GPI, GPR150, GPR176, GPRC5A, GPX1, GRB10, GRHPR, GRIN1, GRN, GRPEL1, GSK3B, GSN, GSPT1, GSR, GSS, GSTK1, GSTM1, GSTM3, GSTO1, GSTP1, GTF3A, GZMK, H1-1, H1-10, H1-2, H1-3, H1-4, H1-5, H2AC18, H2AC4, H2AC7, H2AX, H2AZ1, H2BC14, H2BC21, H2BC3, H2BC5, H2BC7, H3-3A, H3-4, H3C11
H3C15, H4C4, H4C7, H6PD, HADH, HADHA, HADHB, HARS1, HARS2, HBA2, HBB, HBD, HBE1, HDAC4, HDGF, HEBP1, HECTD1, HEG1, HERC4, HEXA, HEXB, HHIP, HIBADH, HINT1, HK1, HK3, HLA-A, HLA-B, HM13, HMGA1, HMGA2, HMGB1, HMOX1, HMOX2, HNRNPA1, HNRNPA2B1, HNRNPA3, HNRNPAB, HNRNPC, HNRNPCL1, HNRNPD, HNRNPDL, HNRNPF, HNRNPH1, HNRNPK, HNRNPL, HNRNPLL, HNRNPM, HNRNPR, HNRNPU
HNRNPUL1, HNRNPUL2, HOXB4, HPCA, HPCAL1, HPR, HPRT1, HPS4, HPSE2, HRAS, HRNR, HSD17B10, HSD17B4, HSDL1, HSP90AA1, HSP90AB1, HSP90B1, HSPA12A, HSPA1A, HSPA1B, HSPA1L, HSPA2, HSPA4, HSPA4L, HSPA5, HSPA6, HSPA8, HSPA9, HSPB1, HSPBP1, HSPD1, HSPE1, HSPG2, HSPH1, HTRA1, HUWE1, HYOU1, IARS1, ICAM1, ICAM2, ICAM3, IDE, IDH1, IDH2, IDH3A, IDI1, IDO1, IFITM2, IFITM3, IFT25
IGF1R, IGF2BP3, IGFBP2, IGSF8, IKBIP, IL16, ILF2, ILF3, ILK, IMMT, IMPA1, IMPDH2, INA, IPO4, IPO5, IPO7, IPO9, IQGAP1, IQGAP2, ISG15, IST1, ITCH, ITGA1, ITGA2, ITGA2B, ITGA3, ITGA4, ITGA5, ITGA6, ITGA7, ITGAM, ITGAV, ITGAX, ITGB1, ITGB2, ITGB3, ITGB3BP, ITGB4, ITGB5, ITIH2, ITPR3, JCHAIN, JUP, KARS1, KCTD12, KDELR1, KDELR2, KHDRBS1, KHSRP, KIF16B
KIF23, KIF4A, KIF5A, KIF5B, KIFC1, KLC2, KNG1, KPNA2, KPNA4, KPNB1, KRT1, KRT10, KRT13, KRT14, KRT16, KRT18, KRT2, KRT5, KRT6A, KRT6C, KRT7, KRT76, KRT77, KRT82, KRT9, KTN1, LACTB, LAMA4, LAMA5, LAMB1, LAMC1, LAMP1, LAMP2, LANCL2, LAP3, LARS1, LASP1, LBR, LCN1, LCP1, LDHA, LDHAL6B, LDHB, LEMD2, LETM1, LGALS1, LGALS3, LGALSL, LIMA1, LIMS1
LIN7C, LLGL1, LMAN1, LMAN2, LMNA, LMNB1, LMNB2, LNPEP, LNX2, LONP1, LOXL2, LRFN2, LRPPRC, LRRC47, LRRC57, LRRC59, LRRC8A, LRRC8C, LSM3, LSP1, LSS, LTA4H, LTBP2, LTF, LUC7L3, LYN, LYPLA1, LYZ, M6PR, MACF1, MACROH2A1, MAGEB1, MAGEB10, MAN2B1, MANF, MAP1B, MAP2K1, MAP3K3, MAP4, MAP4K4, MAPK1, MAPK1IP1L, MAPK3, MAPRE1, MARCKS, MARCKSL1, MARS1, MAT2A, MAT2B, MATR3
MCAM, MCCC2, MCM6, MDH1, MDH2, ME2, MELTF, MEMO1, MEP1A, MESD, MFGE8, MFN2, MGAT1, MGLL, MGP, MGST1, MGST2, MGST3, MIF, MINPP1, MITD1, MLEC, MLLT1, MME, MMP1, MMP14, MMRN1, MMRN2, MNDA, MOGS, MPDU1, MPHOSPH6, MPO, MRI1, MRPL12, MRPL19, MRPL23, MRPL3, MRPL47, MRPL49, MRPS21, MRPS22, MRPS23, MRPS27, MRPS30, MRPS31, MRPS5, MRPS9, MSN, MT-ATP6
MT-CO2, MT-CYB, MT-ND2, MT-ND4, MT1G, MTAP, MTCH2, MTDH, MTHFD1, MTX1, MTX2, MVP, MX1, MXRA7, MYADM, MYDGF, MYH10, MYH11, MYH14, MYH9, MYL1, MYL12A, MYL12B, MYL6, MYL6B, MYL9, MYO1B, MYO1C, MYO6, MYO7A, MYO9B, MYOF, MYOT, NACA, NAGK, NAMPT, NAP1L1, NAP1L4, NAPA, NAPG, NAPRT, NARS1, NASP, NAT10, NCAPD2, NCAPG, NCEH1, NCKAP1, NCKAP1L, NCKIPSD
NCL, NCLN, NCOA4, NCSTN, NDRG1, NDRG3, NDUFA10, NDUFA13, NDUFA4, NDUFA5, NDUFA8, NDUFA9, NDUFB10, NDUFB4, NDUFB9, NDUFS1, NDUFS2, NDUFS3, NDUFS4, NDUFS7, NDUFS8, NDUFV1, NDUFV2, NECTIN2, NEDD8, NEK7, NELL1, NES, NF2, NHERF1, NHERF2, NIBAN1, NIBAN2, NID1, NID2, NIPBL, NIPSNAP1, NIPSNAP2, NIPSNAP3A, NLN, NLRP4, NME1, NME2, NMI, NMT1, NNMT, NNT, NOMO1, NONO, NOP56
NOP9, NOTCH1, NOTCH2, NPC1, NPEPPS, NPM1, NPTN, NQO1, NR1H4, NRAS, NRBP1, NRDC, NSDHL, NSF, NSFL1C, NT5E, NTHL1, NTN4, NUCB1, NUCB2, NUDC, NUDT21, NUDT5, NUMA1, NUP93, NUTF2, NXN, OAT, OFD1, OGDH, OLA1, OPA1, OR13C3, OSBP, OSTF1, OTUB1, OXCT2, OXSR1, P3H1, P3H4, P4HA1, P4HA2, P4HB, PA2G4, PABPC1, PACS1, PACSIN2, PACSIN3, PAFAH1B1, PAFAH1B2
PAFAH1B3, PAICS, PALM, PANK4, PAPPA, PARK7, PARP1, PARP10, PARP4, PARVA, PARVB, PCBP1, PCBP2, PCDH1, PCDHGC5, PCMT1, PCNA, PCNX1, PCYOX1, PDCD10, PDCD1LG2, PDCD4, PDCD5, PDCD6, PDCD6IP, PDCD7, PDHA1, PDHA2, PDHB, PDIA3, PDIA4, PDIA5, PDIA6, PDLIM1, PDLIM5, PDLIM7, PDXK, PEA15, PEBP1, PECAM1, PEPD, PEX11A, PEX11B, PFAS, PFDN2, PFDN5, PFKL, PFKM, PFKP, PFN1
PGAM1, PGD, PGK1, PGLS, PGM1, PGM2, PGM2L1, PGRMC1, PGRMC2, PHACTR4, PHB1, PHB2, PHF13, PHGDH, PI4KA, PICALM, PIGK, PIGR, PIGS, PIGU, PIN1, PIN4, PIP, PIP4K2A, PITPNA, PITPNB, PKM, PLAT, PLAU, PLBD1, PLCB3, PLD1, PLD2, PLD3, PLEC, PLEKHO2, PLIN3, PLOD1, PLOD2, PLOD3, PLP2, PLS1, PLS3, PLSCR3, PLXNA2, PLXNB2, PLXND1, PML, PMPCA, PMPCB
PNISR, PNP, PODXL, POFUT1, POFUT2, PON2, POR, POSTN, PPA1, PPA2, PPAT, PPFIA3, PPFIBP1, PPIA, PPIB, PPIC, PPM1F, PPP1CA, PPP1CB, PPP1R7, PPP2CA, PPP2R1A, PPP2R1B, PPP2R2A, PPP2R3A, PPP2R5D, PPP3CA, PRAF2, PRCP, PRDX1, PRDX2, PRDX3, PRDX4, PRDX5, PRDX6, PREPL, PRKACA, PRKAR1A, PRKAR2A, PRKAR2B, PRKCA, PRKCSH, PRKDC, PRMT1, PRMT5, PRPF8, PRPH, PRPSAP1, PRR4, PRSS1
PRSS55, PRTN3, PRXL2A, PSAP, PSAT1, PSEN1, PSMA1, PSMA2, PSMA3, PSMA4, PSMA5, PSMA6, PSMA7, PSMA8, PSMB1, PSMB2, PSMB3, PSMB4, PSMB5, PSMB6, PSMB7, PSMB8, PSMC1, PSMC2, PSMC3, PSMC4, PSMC5, PSMC6, PSMD1, PSMD10, PSMD11, PSMD12, PSMD13, PSMD14, PSMD2, PSMD3, PSMD4, PSMD5, PSMD6, PSMD7, PSMD8, PSMD9, PSME1, PSME2, PSME3, PTBP1, PTCD1, PTER, PTGES2, PTGES3
PTGFRN, PTGS1, PTGS2, PTK7, PTMA, PTMS, PTP4A1, PTPN1, PTPN11, PTPN12, PTPN6, PTPRA, PTPRC, PTPRCAP, PTPRJ, PTRH2, PTX3, PVR, PXDN, PYCARD, PYGB, PYGL, QARS1, QNG1, RAB10, RAB11A, RAB11B, RAB13, RAB14, RAB1A, RAB1B, RAB21, RAB23, RAB27A, RAB27B, RAB2A, RAB31, RAB32, RAB35, RAB3A, RAB3B, RAB5A, RAB5B, RAB5C, RAB6A, RAB6B, RAB7A, RAB8B, RABEP1, RAC1
RAC2, RACGAP1, RACK1, RAD23B, RAD51, RALA, RALB, RALY, RAN, RANBP1, RANGAP1, RAP1A, RAP1B, RAP1GDS1, RAP2B, RAP2C, RARS1, RASA3, RBBP7, RBL2, RBM14, RBM25, RBMX, RCN1, RCN3, RDH11, RDX, REEP5, RELA, RER1, REXO2, RFTN1, RGS10, RHEB, RHOA, RHOC, RHOG, RIC8A, RIMS1, RND3, RNH1, RNPEP, RO60, ROCK2, ROR1, RP2, RPE, RPL10, RPL10A, RPL10L
RPL11, RPL12, RPL13, RPL13A, RPL14, RPL15, RPL17, RPL18, RPL18A, RPL19, RPL21, RPL22, RPL23, RPL23A, RPL24, RPL26, RPL26L1, RPL27, RPL27A, RPL28, RPL29, RPL3, RPL30, RPL31, RPL32, RPL34, RPL35, RPL35A, RPL36, RPL36AL, RPL37A, RPL38, RPL4, RPL5, RPL6, RPL7, RPL7A, RPL8, RPL9P8, RPLP0, RPLP1, RPLP2, RPN1, RPN2, RPS10, RPS11, RPS12, RPS13, RPS14, RPS15
RPS15A, RPS16, RPS17, RPS18, RPS19, RPS2, RPS20, RPS21, RPS23, RPS24, RPS25, RPS26, RPS27, RPS27A, RPS27L, RPS28, RPS29, RPS3, RPS3A, RPS4X, RPS5, RPS6, RPS6KA3, RPS7, RPS8, RPS9, RPSA, RRAS, RRAS2, RRBP1, RRM1, RRM2, RSL1D1, RSU1, RTN3, RTN4, RTRAF, RUVBL1, RUVBL2, S100A10, S100A11, S100A13, S100A16, S100A6, S100A7, S100A8, S100A9, S1PR1, SACM1L, SACS
SAMHD1, SAMM50, SAR1A, SAR1B, SARNP, SARS1, SART1, SCAMP2, SCAMP3, SCARB2, SCCPDH, SCFD1, SCGB1D2, SCN10A, SCN8A, SCP2, SCRIB, SCRN1, SDCBP, SDHA, SDHB, SDK2, SEC11A, SEC13, SEC22B, SEC23A, SEC24C, SEC31A, SEC61A1, SEC61B, SEC63, SELE, SELENOF, SELENOT, SELP, SEMA3C, SEMG1, SEPTIN2, SEPTIN6, SEPTIN7, SEPTIN9, SERBP1, SERINC1, SERPINB1, SERPINB6, SERPINB9, SERPINE1, SERPINE2, SERPINF1, SERPINH1
SET, SETDB1, SF3A2, SF3A3, SF3B1, SF3B2, SF3B3, SF3B4, SFPQ, SFXN1, SFXN3, SGTA, SH3BGRL3, SH3BP4, SH3GL1, SH3GLB1, SHMT1, SHMT2, SHPK, SKAP2, SKP1, SLC12A2, SLC12A4, SLC12A7, SLC16A1, SLC16A3, SLC19A1, SLC1A4, SLC1A5, SLC25A1, SLC25A11, SLC25A12, SLC25A13, SLC25A24, SLC25A3, SLC25A4, SLC25A5, SLC25A6, SLC29A1, SLC2A1, SLC2A14, SLC30A1, SLC31A1, SLC34A2, SLC39A10, SLC39A14, SLC39A6, SLC3A2, SLC44A1, SLC44A2
SLC4A7, SLC5A6, SLC7A5, SLC7A6, SLC9A1, SLK, SLPI, SMAD1, SMPDL3B, SMS, SMU1, SNAP23, SND1, SNRNP200, SNRPA, SNRPB, SNRPD1, SNRPD2, SNRPD3, SNRPE, SNRPG, SNTB2, SNX1, SNX10, SNX2, SNX27, SNX3, SNX6, SNX9, SOD1, SOD2, SORD, SPAG9, SPARC, SPCS2, SPCS3, SPOCK1, SPR, SPTAN1, SPTBN1, SPTLC1, SPTLC2, SQOR, SRC, SRGAP2, SRGN, SRI, SRM, SRP14, SRP72
SRPRB, SRPX, SRPX2, SRRM2, SRSF1, SRSF10, SRSF2, SRSF3, SRSF6, SRSF7, SSB, SSBP1, SSR1, SSR2, SSR3, SSR4, SSRP1, ST13, STAB1, STAT1, STAU1, STEAP3, STIP1, STK24, STK38, STK40, STMN1, STOM, STOML2, STRAP, STRN3, STT3A, STUB1, STX12, STX16, STX3, STX4, STX5, STX7, STXBP1, STXBP2, STXBP3, SUB1, SUCLG1, SUCLG2, SULT1A1, SUMF2, SUMO2, SUN2, SUPT16H
SUPT6H, SURF4, SWAP70, SYK, SYNC, SYNCRIP, SYNE1, SYNGR2, SYNJ2BP, SYPL1, TACSTD2, TAGLN, TAGLN2, TALDO1, TAOK1, TAOK3, TAP1, TAPBPL, TARS1, TBCA, TBCB, TBXAS1, TCIRG1, TCP1, TECR, TF, TFAM, TFG, TFPI, TFRC, TGFBI, TGM2, THBD, THBS1, THRAP3, THRB, THY1, TIMM44, TIMM50, TIMP2, TINAGL1, TIPRL, TJP2, TK1, TKT, TKTL1, TLL1, TLN1, TM9SF2, TMED10
TMED2, TMED9, TMEM109, TMEM30A, TMEM33, TMEM43, TMOD2, TMOD3, TMPO, TMX1, TMX3, TMX4, TNC, TNFAIP2, TNFAIP3, TNFRSF10B, TNIP1, TNKS1BP1, TNPO1, TNPO3, TNXB, TOMM22, TOMM40, TOMM70, TOP2A, TOR1A, TPD52L2, TPI1, TPM1, TPM2, TPM3, TPM4, TPO, TPP1, TPP2, TPR, TPT1, TRA2A, TRA2B, TRAK2, TRAP1, TRAPPC3L, TRAPPC8, TRIM40, TRIP10, TRIP12, TRIP6, TRMT112, TSN, TSNAX
TSPAN14, TSPAN6, TSPO, TUBA1A, TUBA1B, TUBA3C, TUBA3D, TUBA4A, TUBA8, TUBB, TUBB1, TUBB3, TUBB4A, TUBB4B, TUBB6, TUBE1, TUBG1, TUFM, TUT4, TWF1, TWF2, TXK, TXN, TXNDC12, TXNDC17, TXNDC5, TXNRD1, TYMP, U2AF2, UAP1, UBA1, UBA6, UBA7, UBB, UBE2D2, UBE2J1, UBE2K, UBE2L3, UBE2N, UBE2V1, UBE2V2, UBE2Z, UBQLN2, UBR4, UCHL1, UEVLD, UFL1, UGDH, UGGT1, UGP2
UMOD, UNC13D, UNC45A, UNC45B, UQCRC1, UQCRC2, UQCRFS1, USO1, USP10, USP14, USP5, USP9X, UTP20, UTRN, VAMP2, VAMP3, VAMP5, VAPA, VAPB, VARS1, VASP, VAT1, VBP1, VCAM1, VCL, VCP, VDAC1, VDAC2, VDAC3, VIM, VKORC1L1, VPS25, VPS26A, VPS29, VPS33A, VPS35, VPS45, VPS4A, VPS4B, VTA1, VTN, VWF, WARS1, WASHC5, WDR1, WNT6, WRN, XPNPEP1, XPO1, XPO7
XPOT, XRCC5, XRCC6, XYLT2, YARS1, YARS2, YBX1, YBX3, YES1, YWHAB, YWHAE, YWHAG, YWHAH, YWHAQ, YWHAZ, ZBTB5, ZC3HAV1, ZDHHC5, ZG16B, ZMPSTE24, ZNF157, ZNF185, ZNF225, ZNF443, ZNF626, ZP2, ZPR1, ZYX

Category: Endothelial cells